PDIK1L (PDLIM1 interacting kinase 1 like)
Homo sapiens, iPTMnet

Substrates (phosphorylation sites) (1):
- TNF (tumor necrosis factor): S2 (HPRD); PMID 8597870
